Proposed estradiol (E2) actions on hypothalamic cells
Synthesis and Function of Hypothalamic Neuroprogesterone in Reproduction. Paul Micevych, et al. Endocrinology. 2008 Jun;149(6):2739-2742. PMC2408819, F1

A model of proposed estradiol (E2) actions on hypothalamic cells. In astrocytes, circulating estradiol acts on a membrane-associated ER to increase [Ca2+]i through the mGluR1a, which activates the PLC/IP3pathway, releasing Ca2+ from the smooth endoplasmic reticulum (sER). Protein kinase C (PKC) or protein kinase A (PKA) mediates StAR phosphorylation, activating the rate-limiting step of neurosteroidogenesis. In the mitochondrion, P450scc converts cholesterol (CHOL) to pregnenolone (PREG), which is further converted to progesterone (PROG) by 3β-HSD. Progesterone activates estradiol-induced PR in neurons that project to and stimulate GnRH neurons initiating the LH surge (). DAG, Diacylglycerol; Pi, inorganic phosphate.
